# Cleft upper lip
Organism: Homo sapiens
Source: DisGeNet, disease

Members (27):
- ABCA4, BHMT2, FGF10, FGF2, FGF3, FGF7, FGF8, FGF9, FGFR1, FGFR2, FGFR3, IRF6, MAFB, MSX1, MTHFR, MTHFS, MTR, MYC, NECTIN1, NOS3, PTCH1, SLC19A1, SPRY2, SUMO1, TCN2, TP63, TYMS